# probable transcriptional regulator (PA2897)

Organism: Pseudomonas aeruginosa PAO1
Location: Cytoplasmic
General function: regulation of transcription, DNA-templated, biosynthetic process
Specific function: pyridoxal phosphate binding, sequence-specific DNA binding transcription factor activity, catalytic activity